Organism: Shigella flexneri

Member: Putative diguanylate cyclase DgcQ, gene dgcQ (SF2000), UniProt Q83KM9, EC 2.7.7.65
  2 GTP = 3',3'-c-di-GMP + 2 diphosphate [RHEA:24898]
  Cofactors: Mg(2+)
  Location: Cell inner membrane; Multi-pass membrane protein
  Evidence for the pathway: by similarity
Member: Diguanylate cyclase DosC, gene dosC (SF1736.1), UniProt Q83KV7, EC 2.7.7.65
  2 GTP = 3',3'-c-di-GMP + 2 diphosphate [RHEA:24898]
  Cofactors: heme, Mg(2+)

Pathway: 3',5'-cyclic di-GMP biosynthesis (purine metabolism) in Shigella flexneri.
